Organism: Staphylococcus epidermidis ATCC 12228
Source: RegPrecise 3
Regulator type: RNA regulatory element
Size: 1 genes in 1 operons
Method: comparative genomics reconstruction; positions are relative to the first gene's start codon

Regulated operons:
- ykoY. Element: AAACTGTCAGAGGGG... at -194 (score 71.2). Genes: ykoY (SE0721): Membrane protein TerC, possibly involved in tellurium resistance.

Regulon: yybP-ykoY regulon
Regulator family: RF00080
Regulog: yybP-ykoY - Staphylococcaceae
